YWHAB (Homo sapiens): relations recorded in INOH
The pairs below are inferred automatically from reactions and complexes. Any citations are for those, not for the pair itself. Where INOH names a whole class, such as kinases, every member is listed, tested or not.

YWHAB changes the state of LEF1 [PMID 15066285, 15473860]; TCF7 [PMID 15066285, 15473860]; TCF7L1 [PMID 15066285, 15473860]; TCF7L2 [PMID 15066285, 15473860].
YWHAB controls transport of LEF1 [PMID 15066285, 15473860]; TCF7 [PMID 15066285, 15473860]; TCF7L1 [PMID 15066285, 15473860]; TCF7L2 [PMID 15066285, 15473860].